Pathway Studio guided network that describes regulatory connections between the deregulation of Aurora kinases, caspase-3 and osteopontin-encoding SPP1
Pathways of aging: comparative analysis of gene signatures in replicative senescence and stress induced premature senescence. Kamil C. Kural, et al. BMC Genomics. 2016;17(Suppl 14):1030. PMC5249001, Fig. 3

Pathway Studio guided network that describes regulatory connections between the deregulation of Aurora kinases, caspase-3 and osteopontin-encoding SPP1. Genes that were highlighted by either analysis of DEGs or by analysis of TFBS are highlighted in green. The gene of interests, SPP1, is highlighted in blue

Text mining of the figure suggests these Homo sapiens genes: AURKB, IRX2, POU4F1, CASP3, VEGFA, AURKA, SPP1, INS
